Reaction: holo-[(phenol)carboxyphthiodiolenone synthase] + 19-(4-hydroxyphenyl)nonadecanoate + ATP = 19-(4-hydroxyphenyl)nonadecanoyl-[(phenol)carboxyphthiodiolenone synthase] + diphosphate + AMP
Not balanced or not checked.
Compounds:
- holo-[(phenol)carboxyphthiodiolenone synthase] (MNXM1090853; rheaG:14271)
- 19-(4-hydroxyphenyl)nonadecanoate (MNXM162734; chebi:91236), C25H41O3, charge -1, SMILES O=C([O-])CCCCCCCCCCCCCCCCCCC1=CC=C(O)C=C1
- ATP (MNXM3; chebi:30616), C10H12N5O13P3, charge -4, SMILES NC1=NC=NC2=C1N=CN2[C@@H]1O[C@H](COP(=O)([O-])OP(=O)([O-])OP(=O)([O-])[O-])[C@@H](O)[C@H]1O
- 19-(4-hydroxyphenyl)nonadecanoyl-[(phenol)carboxyphthiodiolenone synthase] (MNXM1090855; rheaG:14273)
- diphosphate (MNXM11; chebi:33019), HO7P2, charge -3, SMILES [H]OP(=O)([O-])OP(=O)([O-])[O-]
- AMP (MNXM728294; chebi:456215), C10H12N5O7P, charge -2, SMILES NC1=NC=NC2=C1N=CN2[C@@H]1O[C@H](COP(=O)([O-])[O-])[C@@H](O)[C@H]1O

The same reaction in each source database:
- Rhea: 19-(4-hydroxyphenyl)nonadecanoate + holo-[(phenol)carboxyphthiodiolenone synthase] + ATP = 19-(4-hydroxyphenyl)nonadecanoyl-[(phenol)carboxyphthiodiolenone synthase] + AMP + diphosphate

Names: 4-hydroxyphenylalkanoate adenylyltransferase FadD29
EC numbers: 6.2.1.51 (4-hydroxyphenylalkanoate adenylyltransferase FadD29)
Source identifiers: Rhea 55728
MetaNetX MNXR170565
